# Initiation of Translation
Organism: Homo sapiens
SIGNOR pathway: SIGNOR-IoT

Translation initiation is a complex sequence of events required to start protein synthesis. This process requires the initiator tRNA (Met-tRNAi), the small (40S) and the large (60S) ribosomal subunits to assemble into an 80S ribosome at the initiation codon of mRNA (AUG) and is supported by eukaryotic initiation factors (eIFs). Briefly, the cap-binding complex eIF4F and the factors eIF4A and eIF4B are required for binding of 43S complexes (comprising a 40S subunit, eIF2/GTP/Met-tRNAi and eIF3) to the 5′ end of capped mRNA but are not sufficient to promote ribosomal scanning to the initiation codon. eIF1A enhances the ability of eIF1 to dissociate aberrantly assembled complexes from mRNA, and these factors synergistically mediate 48S complex assembly at the initiation codon. Joining of 48S complexes to 60S subunits to form 80S ribosomes requires eIF5B, which has an essential ribosome-dependent GTPase activity and hydrolysis of eIF2-bound GTP induced by eIF5.

Causal relations, from stimulus to outcome:
- GTP (small molecule) is a component of Ternary_GTP_eIF2_tRNA_complex (complex).
  Evidence (PMID 32955564; Homo sapiens): In eukaryotes, translation initiation generally occurs by a cap-dependent scanning mechanism, wherein the small (40S) subunit of the ribosome recruits methionyl initiator tRNA (Met-tRNAi) in a ternary complex (TC) with GTP-bound eukaryotic initiation factor 2 (eIF2), in a reaction stimulated by factors eIF1, eIF1A and eIF3.
- messenger RNA (small molecule) is a component of 80S_cytosolic_ribosome (complex).
  Evidence (PMID 35489072; Homo sapiens): In eukaryotes, mRNA is recruited to the 43S pre-initiation complex (43S PIC), which consists of the 40S ribosomal subunit, translation initiation factors eIF1, eIF1A, eIF3, eIF5, and a ternary complex (TC) composed of eIF2, GTP and Met-tRNAiMet. 43S PIC binds to the 5′ end of the mRNA and scans along the 5′ untranslated region (5′UTR) in the 3′ direction to find the start codon (AUG) within the context of an optimal Kozak sequence. Start codon recognition stabilizes the 48S initiation complex (48S IC), initiates dissociation of eIF1, eIF1A, eIF2 and eIF5, and promotes recruitment of the 60S ribosomal subunit to form 80S IC ready to enter the elongation cycle of protein synthesis.
- messenger RNA (small molecule) is a component of 48S_initiation_complex (complex).
  Evidence (PMID 35489072; Homo sapiens): In eukaryotes, mRNA is recruited to the 43S pre-initiation complex (43S PIC), which consists of the 40S ribosomal subunit, translation initiation factors eIF1, eIF1A, eIF3, eIF5, and a ternary complex (TC) composed of eIF2, GTP and Met-tRNAiMet. 43S PIC binds to the 5′ end of the mRNA and scans along the 5′ untranslated region (5′UTR) in the 3′ direction to find the start codon (AUG) within the context of an optimal Kozak sequence. Start codon recognition stabilizes the 48S initiation complex (48S IC), initiates dissociation of eIF1, eIF1A, eIF2 and eIF5, and promotes recruitment of the 60S ribosomal subunit to form 80S IC ready to enter the elongation cycle of protein synthesis.
- EIF3_complex (complex: EIF3F, EIF3D, EIF3H, EIF3G, EIF3J, EIF3B, EIF3E, EIF3I, EIF3A, EIF3M, EIF3C, EIF3K, EIF3L) is a component of 43S_pre_initiation_complex (complex).
  Evidence (PMID 35489072; Homo sapiens): In eukaryotes, mRNA is recruited to the 43S pre-initiation complex (43S PIC), which consists of the 40S ribosomal subunit, translation initiation factors eIF1, eIF1A, eIF3, eIF5, and a ternary complex (TC) composed of eIF2, GTP and Met-tRNAiMet. 43S PIC binds to the 5′ end of the mRNA and scans along the 5′ untranslated region (5′UTR) in the 3′ direction to find the start codon (AUG) within the context of an optimal Kozak sequence. Start codon recognition stabilizes the 48S initiation complex (48S IC), initiates dissociation of eIF1, eIF1A, eIF2 and eIF5, and promotes recruitment of the 60S ribosomal subunit to form 80S IC ready to enter the elongation cycle of protein synthesis.
- eIF4F_complex (complex: EIF4E, EIF4G1, EIF4A2) is a component of 48S_initiation_complex (complex).
  Evidence (PMID 35489072; Homo sapiens): In eukaryotes, mRNA is recruited to the 43S pre-initiation complex (43S PIC), which consists of the 40S ribosomal subunit, translation initiation factors eIF1, eIF1A, eIF3, eIF5, and a ternary complex (TC) composed of eIF2, GTP and Met-tRNAiMet. 43S PIC binds to the 5′ end of the mRNA and scans along the 5′ untranslated region (5′UTR) in the 3′ direction to find the start codon (AUG) within the context of an optimal Kozak sequence. Start codon recognition stabilizes the 48S initiation complex (48S IC), initiates dissociation of eIF1, eIF1A, eIF2 and eIF5, and promotes recruitment of the 60S ribosomal subunit to form 80S IC ready to enter the elongation cycle of protein synthesis.
- EIF2S1 (Eukaryotic translation initiation factor 2 subunit 1) is a component of Ternary_GTP_eIF2_tRNA_complex (complex).
  Evidence (PMID 32955564; Homo sapiens): In eukaryotes, translation initiation generally occurs by a cap-dependent scanning mechanism, wherein the small (40S) subunit of the ribosome recruits methionyl initiator tRNA (Met-tRNAi) in a ternary complex (TC) with GTP-bound eukaryotic initiation factor 2 (eIF2), in a reaction stimulated by factors eIF1, eIF1A and eIF3.
- EIF4B (Eukaryotic translation initiation factor 4B) is a component of 48S_initiation_complex (complex).
  Evidence (PMID 35489072; Homo sapiens): In eukaryotes, mRNA is recruited to the 43S pre-initiation complex (43S PIC), which consists of the 40S ribosomal subunit, translation initiation factors eIF1, eIF1A, eIF3, eIF5, and a ternary complex (TC) composed of eIF2, GTP and Met-tRNAiMet. 43S PIC binds to the 5′ end of the mRNA and scans along the 5′ untranslated region (5′UTR) in the 3′ direction to find the start codon (AUG) within the context of an optimal Kozak sequence. Start codon recognition stabilizes the 48S initiation complex (48S IC), initiates dissociation of eIF1, eIF1A, eIF2 and eIF5, and promotes recruitment of the 60S ribosomal subunit to form 80S IC ready to enter the elongation cycle of protein synthesis.
- EIF1 (Eukaryotic translation initiation factor 1) is a component of 43S_pre_initiation_complex (complex).
  Evidence (PMID 35489072; Homo sapiens): In eukaryotes, mRNA is recruited to the 43S pre-initiation complex (43S PIC), which consists of the 40S ribosomal subunit, translation initiation factors eIF1, eIF1A, eIF3, eIF5, and a ternary complex (TC) composed of eIF2, GTP and Met-tRNAiMet. 43S PIC binds to the 5′ end of the mRNA and scans along the 5′ untranslated region (5′UTR) in the 3′ direction to find the start codon (AUG) within the context of an optimal Kozak sequence. Start codon recognition stabilizes the 48S initiation complex (48S IC), initiates dissociation of eIF1, eIF1A, eIF2 and eIF5, and promotes recruitment of the 60S ribosomal subunit to form 80S IC ready to enter the elongation cycle of protein synthesis.
- EIF5 (Eukaryotic translation initiation factor 5) is a component of 43S_pre_initiation_complex (complex).
  Evidence (PMID 35489072; Homo sapiens): In eukaryotes, mRNA is recruited to the 43S pre-initiation complex (43S PIC), which consists of the 40S ribosomal subunit, translation initiation factors eIF1, eIF1A, eIF3, eIF5, and a ternary complex (TC) composed of eIF2, GTP and Met-tRNAiMet. 43S PIC binds to the 5′ end of the mRNA and scans along the 5′ untranslated region (5′UTR) in the 3′ direction to find the start codon (AUG) within the context of an optimal Kozak sequence. Start codon recognition stabilizes the 48S initiation complex (48S IC), initiates dissociation of eIF1, eIF1A, eIF2 and eIF5, and promotes recruitment of the 60S ribosomal subunit to form 80S IC ready to enter the elongation cycle of protein synthesis.
- 60S cytosolic large ribosomal subunit (complex: RPLP1, RPLP2, RPLP0, RPL35A, RPL7, RPL17, RPL13, RPL10, RPL12, RPL9, RPL22, RPL4, RPL3, RPL13A, RPL35, RPL27A, RPL5, RPL21, RPL28, RPL29, RPL34, RPL14, RPL26, RPL15, RPL27, RPL37A, RPL37, RPL7A, RPL23A, RPL23, RPL30, RPL39, RPL31, RPL10A, RPL32, RPL11, RPL8, RPL41, UBA52, RPL38, RPL24, RPL36A, RPL19, RPL18A, RPL6, RPL18, RPL22L1, RPL3L, RPL36AL, RPL39L, RPL10L, RPL26L1, RPL36) is a component of 80S_cytosolic_ribosome (complex).
  Evidence (PMID 35489072; Homo sapiens): In eukaryotes, mRNA is recruited to the 43S pre-initiation complex (43S PIC), which consists of the 40S ribosomal subunit, translation initiation factors eIF1, eIF1A, eIF3, eIF5, and a ternary complex (TC) composed of eIF2, GTP and Met-tRNAiMet. 43S PIC binds to the 5′ end of the mRNA and scans along the 5′ untranslated region (5′UTR) in the 3′ direction to find the start codon (AUG) within the context of an optimal Kozak sequence. Start codon recognition stabilizes the 48S initiation complex (48S IC), initiates dissociation of eIF1, eIF1A, eIF2 and eIF5, and promotes recruitment of the 60S ribosomal subunit to form 80S IC ready to enter the elongation cycle of protein synthesis.
- Ternary_GTP_eIF2_tRNA_complex (complex: GTP, Met-tRNA(Met), EIF2S1, EIF2S2, EIF2S3) is a component of 43S_pre_initiation_complex (complex).
  Evidence (PMID 35489072; Homo sapiens): In eukaryotes, mRNA is recruited to the 43S pre-initiation complex (43S PIC), which consists of the 40S ribosomal subunit, translation initiation factors eIF1, eIF1A, eIF3, eIF5, and a ternary complex (TC) composed of eIF2, GTP and Met-tRNAiMet. 43S PIC binds to the 5′ end of the mRNA and scans along the 5′ untranslated region (5′UTR) in the 3′ direction to find the start codon (AUG) within the context of an optimal Kozak sequence. Start codon recognition stabilizes the 48S initiation complex (48S IC), initiates dissociation of eIF1, eIF1A, eIF2 and eIF5, and promotes recruitment of the 60S ribosomal subunit to form 80S IC ready to enter the elongation cycle of protein synthesis.
- 43S_pre_initiation_complex (complex: EIF1, EIF5, 40S cytosolic small ribosomal subunit, EIF3_complex, Ternary_GTP_eIF2_tRNA_complex) is a component of 48S_initiation_complex (complex).
  Evidence (PMID 35489072; Homo sapiens): In eukaryotes, mRNA is recruited to the 43S pre-initiation complex (43S PIC), which consists of the 40S ribosomal subunit, translation initiation factors eIF1, eIF1A, eIF3, eIF5, and a ternary complex (TC) composed of eIF2, GTP and Met-tRNAiMet. 43S PIC binds to the 5′ end of the mRNA and scans along the 5′ untranslated region (5′UTR) in the 3′ direction to find the start codon (AUG) within the context of an optimal Kozak sequence. Start codon recognition stabilizes the 48S initiation complex (48S IC), initiates dissociation of eIF1, eIF1A, eIF2 and eIF5, and promotes recruitment of the 60S ribosomal subunit to form 80S IC ready to enter the elongation cycle of protein synthesis.
- 40S cytosolic small ribosomal subunit (complex: RPS17, RPSA, RPS2, RPS4Y1, RPS3, RPS12, RPS19, RPS27, RPS9, RPS5, RPS10, RPS20, RPS3A, RPS7, RPS8, RPS15A, RPS16, RPS14, RPS23, RPS18, RPS29, RPS13, RPS11, RPS4X, RPS6, RPS15, RPS24, RPS25, RPS26, RPS28, FAU, RPS27A, RPS21, RPS27L, RPS4Y2) is a component of 80S_cytosolic_ribosome (complex).
  Evidence (PMID 35489072; Homo sapiens): In eukaryotes, mRNA is recruited to the 43S pre-initiation complex (43S PIC), which consists of the 40S ribosomal subunit, translation initiation factors eIF1, eIF1A, eIF3, eIF5, and a ternary complex (TC) composed of eIF2, GTP and Met-tRNAiMet. 43S PIC binds to the 5′ end of the mRNA and scans along the 5′ untranslated region (5′UTR) in the 3′ direction to find the start codon (AUG) within the context of an optimal Kozak sequence. Start codon recognition stabilizes the 48S initiation complex (48S IC), initiates dissociation of eIF1, eIF1A, eIF2 and eIF5, and promotes recruitment of the 60S ribosomal subunit to form 80S IC ready to enter the elongation cycle of protein synthesis.
- 40S cytosolic small ribosomal subunit (complex) is a component of 43S_pre_initiation_complex (complex).
  Evidence (PMID 35489072; Homo sapiens): In eukaryotes, mRNA is recruited to the 43S pre-initiation complex (43S PIC), which consists of the 40S ribosomal subunit, translation initiation factors eIF1, eIF1A, eIF3, eIF5, and a ternary complex (TC) composed of eIF2, GTP and Met-tRNAiMet. 43S PIC binds to the 5′ end of the mRNA and scans along the 5′ untranslated region (5′UTR) in the 3′ direction to find the start codon (AUG) within the context of an optimal Kozak sequence. Start codon recognition stabilizes the 48S initiation complex (48S IC), initiates dissociation of eIF1, eIF1A, eIF2 and eIF5, and promotes recruitment of the 60S ribosomal subunit to form 80S IC ready to enter the elongation cycle of protein synthesis.
- Met-tRNA(Met) (chemical) is a component of Ternary_GTP_eIF2_tRNA_complex (complex).
  Evidence (PMID 32955564; Homo sapiens): In eukaryotes, translation initiation generally occurs by a cap-dependent scanning mechanism, wherein the small (40S) subunit of the ribosome recruits methionyl initiator tRNA (Met-tRNAi) in a ternary complex (TC) with GTP-bound eukaryotic initiation factor 2 (eIF2), in a reaction stimulated by factors eIF1, eIF1A and eIF3.
- EIF6 (Eukaryotic translation initiation factor 6) down-regulates the activity of 60S cytosolic large ribosomal subunit (complex) by binding.
  Evidence (PMID 14654845; Homo sapiens): The assembly of 80S ribosomes requires joining of the 40S and 60S subunits, which is triggered by the formation of an initiation complex on the 40S subunit. This event is rate-limiting for translation, and depends on external stimuli and the status of the cell. Here we show that 60S subunits are activated by release of eIF6 (also termed p27BBP).   Loading 60S subunits with eIF6 caused a dose-dependent translational block and impairment of 80S formation, which were reversed by expression of RACK1 and stimulation of PKC in vivo and in vitro. PKC stimulation led to eIF6 phosphorylation, and mutation of a serine residue in the carboxy terminus of eIF6 impaired RACK1/PKC-mediated translational rescue.
- EIF2B1 (Translation initiation factor eIF2B subunit alpha) up-regulates the activity of EIF2S1 as a guanine nucleotide exchange factor.
  Evidence (PMID 15054402; Homo sapiens): EIF2B converts the protein synthesis initiation factor 2 (eIF2) from an inactive GDP-bound form to an active eIF2-GTP complex owing to its guanine nucleotide exchange factor (GEF) activity.
- EIF3_complex (complex) up-regulates the activity of EIF4B by stabilization.
  Evidence (PMID 17581632; Homo sapiens): EIF3 plays many functions in initiation complex formation. It interacts with eIF1, eIF5, eIF4B and eIF4G, and the direct interaction between eIF3 and eIF4G may serve as a bridge between the 40S ribosomal subunit and eIF4F-bound mRNA (Hershey and Merrick, 2000). eIF3 stabilizes the binding of the eIF2-GTP-Met-tRNAiMet ternary complex to the 40S subunit
- EIF3_complex (complex) down-regulates the activity of 60S cytosolic large ribosomal subunit (complex) (indirect).
  Evidence (PMID 15703437; Homo sapiens): EIF3 and, to some extent, eIF1A have been implicated in preventing reassociation of free 40S and 60S subunits and in dissociation of empty 80S ribosomes
- EIF3_complex (complex) up-regulates the activity of Ternary_GTP_eIF2_tRNA_complex (complex) by stabilization.
  Evidence (PMID 17581632; Homo sapiens): EIF3 plays many functions in initiation complex formation. It interacts with eIF1, eIF5, eIF4B and eIF4G, and the direct interaction between eIF3 and eIF4G may serve as a bridge between the 40S ribosomal subunit and eIF4F-bound mRNA (Hershey and Merrick, 2000). eIF3 stabilizes the binding of the eIF2-GTP-Met-tRNAiMet ternary complex to the 40S subunit
- EIF3_complex (complex) up-regulates the activity of EIF5 by stabilization.
  Evidence (PMID 17581632; Homo sapiens): EIF3 plays many functions in initiation complex formation. It interacts with eIF1, eIF5, eIF4B and eIF4G, and the direct interaction between eIF3 and eIF4G may serve as a bridge between the 40S ribosomal subunit and eIF4F-bound mRNA (Hershey and Merrick, 2000). eIF3 stabilizes the binding of the eIF2-GTP-Met-tRNAiMet ternary complex to the 40S subunit
- EIF3_complex (complex) up-regulates the activity of EIF1 by stabilization.
  Evidence (PMID 17581632; Homo sapiens): EIF3 plays many functions in initiation complex formation. It interacts with eIF1, eIF5, eIF4B and eIF4G, and the direct interaction between eIF3 and eIF4G may serve as a bridge between the 40S ribosomal subunit and eIF4F-bound mRNA (Hershey and Merrick, 2000). eIF3 stabilizes the binding of the eIF2-GTP-Met-tRNAiMet ternary complex to the 40S subunit
- EIF1 down-regulates the activity of 60S cytosolic large ribosomal subunit (complex) (indirect).
  Evidence (PMID 14600024; Homo sapiens): Binding of eIF1 to the 40S subunit would block access of the 60S
- EIF1 up-regulates the activity of 40S cytosolic small ribosomal subunit (complex) by relocalization.
  Evidence (PMID 20921384; Homo sapiens): Genetic and biochemical studies have revealed several eukaryotic factors involved in selecting the correct initiation codon (3–6). Further analyses pointed toward eukaryotic initiation factor 1 (eIF1) as the key mediator of this process (7–10). eIF1 binds near the P-site of the small ribosomal subunit (11); this binding is thought to lead to an open conformation of the preinitiation complex favoring scanning
- EIF5 up-regulates the activity of EIF5B by relocalization.
  Evidence (PMID 30211544; Homo sapiens): eIF5B promotes ribosomal subunit joining, with the help of eIF1A. Upon subunit joining, eIF5B hydrolyzes GTP and is released together with eIF1A. We found that human eIF5 interacts with eIF5B and may help recruit eIF5B to the PIC.
- 48S_initiation_complex (complex: messenger RNA, EIF4B, eIF4F_complex, 43S_pre_initiation_complex) up-regulates the activity of 60S cytosolic large ribosomal subunit (complex) by binding.
  Evidence (PMID 35489072; Homo sapiens): In eukaryotes, mRNA is recruited to the 43S pre-initiation complex (43S PIC), which consists of the 40S ribosomal subunit, translation initiation factors eIF1, eIF1A, eIF3, eIF5, and a ternary complex (TC) composed of eIF2, GTP and Met-tRNAiMet. 43S PIC binds to the 5′ end of the mRNA and scans along the 5′ untranslated region (5′UTR) in the 3′ direction to find the start codon (AUG) within the context of an optimal Kozak sequence. Start codon recognition stabilizes the 48S initiation complex (48S IC), initiates dissociation of eIF1, eIF1A, eIF2 and eIF5, and promotes recruitment of the 60S ribosomal subunit to form 80S IC ready to enter the elongation cycle of protein synthesis.
- 48S_initiation_complex (complex) up-regulates MRNA_scanning (phenotype) (indirect).
  Evidence (PMID 29401259; Homo sapiens): The 48S complex scans mRNA from 5′ to 3′ until it identifies an AUG start codon in an appropriate sequence context (Kozak consensus)
- 80S_cytosolic_ribosome (complex: messenger RNA, 40S cytosolic small ribosomal subunit, 60S cytosolic large ribosomal subunit) up-regulates Protein_synthesis (phenotype).
  Evidence (PMID 35489072; Homo sapiens): In eukaryotes, mRNA is recruited to the 43S pre-initiation complex (43S PIC), which consists of the 40S ribosomal subunit, translation initiation factors eIF1, eIF1A, eIF3, eIF5, and a ternary complex (TC) composed of eIF2, GTP and Met-tRNAiMet. 43S PIC binds to the 5′ end of the mRNA and scans along the 5′ untranslated region (5′UTR) in the 3′ direction to find the start codon (AUG) within the context of an optimal Kozak sequence. Start codon recognition stabilizes the 48S initiation complex (48S IC), initiates dissociation of eIF1, eIF1A, eIF2 and eIF5, and promotes recruitment of the 60S ribosomal subunit to form 80S IC ready to enter the elongation cycle of protein synthesis.
- EIF5B (Eukaryotic translation initiation factor 5B) down-regulates the activity of 60S cytosolic large ribosomal subunit (complex) by binding.
  Evidence (PMID 30211544; Homo sapiens): eIF5B promotes ribosomal subunit joining, with the help of eIF1A. Upon subunit joining, eIF5B hydrolyzes GTP and is released together with eIF1A. We found that human eIF5 interacts with eIF5B and may help recruit eIF5B to the PIC.
- EIF5B down-regulates the activity of 40S cytosolic small ribosomal subunit (complex) by binding.
  Evidence (PMID 30211544; Homo sapiens): eIF5B promotes ribosomal subunit joining, with the help of eIF1A. Upon subunit joining, eIF5B hydrolyzes GTP and is released together with eIF1A. We found that human eIF5 interacts with eIF5B and may help recruit eIF5B to the PIC.
- EIF5B up-regulates the activity of Met-tRNA(Met) (chemical) by relocalization.
  Evidence (PMID 30551605; Homo sapiens): EIF5B was also shown to deliver Met-tRNAi into the P-site of the ribosome in an eIF2-independent translation initiation mechanism utilized by the CSFV and HCV IRESs

Genes: EIF1, EIF2B1, EIF2S1, EIF2S2, EIF2S3, EIF3A, EIF3B, EIF3C, EIF3D, EIF3E, EIF3F, EIF3G, EIF3H, EIF3I, EIF3J, EIF3K, EIF3L, EIF3M, EIF4A2, EIF4B, EIF4E, EIF4G1, EIF5, EIF5B, EIF6, FAU, RPL10, RPL10A, RPL10L, RPL11, RPL12, RPL13, RPL13A, RPL14, RPL15, RPL17, RPL18, RPL18A, RPL19, RPL21, RPL22, RPL22L1, RPL23, RPL23A, RPL24, RPL26, RPL26L1, RPL27, RPL27A, RPL28, RPL29, RPL3, RPL30, RPL31, RPL32, RPL34, RPL35, RPL35A, RPL36, RPL36A, RPL36AL, RPL37, RPL37A, RPL38, RPL39, RPL39L, RPL3L, RPL4, RPL41, RPL5, RPL6, RPL7, RPL7A, RPL8, RPL9, RPLP0, RPLP1, RPLP2, RPS10, RPS11, RPS12, RPS13, RPS14, RPS15, RPS15A, RPS16, RPS17, RPS18, RPS19, RPS2, RPS20, RPS21, RPS23, RPS24, RPS25, RPS26, RPS27, RPS27A, RPS27L, RPS28, RPS29, RPS3, RPS3A, RPS4X, RPS4Y1, RPS4Y2, RPS5, RPS6, RPS7, RPS8, RPS9, RPSA, UBA52